Ortholog: DnaJ homolog subfamily B member 11
KEGG ortholog K09517
Symbol: DNAJB11

Pathways:
  Protein processing in endoplasmic reticulum (map04141)

Diseases:
  Polycystic kidney disease (H00542)

Functional classification:
  KEGG Orthology (KO) > Brite Hierarchies > Protein families: genetic information processing > Chaperones and folding catalysts
  Chaperones and folding catalysts > Heat shock proteins > HSP40 / DNAJ

Genes in model organisms:
  Homo sapiens (human): DNAJB11
  Mus musculus (house mouse): Dnajb11
  Drosophila melanogaster (fruit fly): shv
  Caenorhabditis elegans (nematode): dnj-20
  Arabidopsis thaliana (thale cress): ATERDJ3B
  Rattus norvegicus (rat): Dnajb11
  Danio rerio (zebrafish): dnajb11
  Oryza sativa japonica (Japanese rice): DJB6

References:
  Shen Y and Hendershot LM. ERdj3, a stress-inducible endoplasmic reticulum DnaJ homologue, serves as a cofactor for BiP's interactions with unfolded substrates. Mol Biol Cell 16:40-50 (2005) doi:10.1091/mbc.E04-05-0434
